Key metabolic pathways and metabolic intermediates in Mtb immune responses
An Army Marches on Its Stomach: Metabolic Intermediates as Antimicrobial Mediators in Mycobacterium tuberculosis Infection. Emer E. Hackett, et al. Front Cell Infect Microbiol. 2020;10:446. PMC7477320, F1

Key metabolic pathways and metabolic intermediates in Mtb immune responses. Mycobacterium tuberculosis bacilli are notated as Mtb in green, and processes upregulated and downregulated by infection indicated using green arrows (➔) and red lines (=) respectively. (A) Glycolysis converts glucose to lactate which may act as both a fuel source for Mtb and have direct antimicrobial effects. GLUT1, the glucose transporter, is upregulated in response to Mtb infection, and hexokinase 2 (HK2) is also upregulated to allow an enhanced glycolytic rate. Mtb may limit the induction of glycolysis by negative regulation of the rate-limiting enzyme phosphofructokinase 1 (PFK-1). Lactate dehydrogenase (LDH) is upregulated in infected macrophages, allowing enhanced conversion of pyruvate to lactate, which may act as an alternative fuel source for Mtb or a directly toxic antimicrobial mediator. There is evidence that Mtb negatively regulates this process. Pyruvate kinase M2 (PKM2) works in tandem with hypoxia inducible factor 1 alpha (HIF-1α) to allow transcription of IL-1β. (B) The pentose phosphate pathway produces NADPH which is used to generate reactive oxygen species (ROS) and nitric oxide (NO) which are directly antimicrobial, and NO has additional roles in the potentiation of glycolytic metabolism. Live Mtb may negatively regulate flux through this pathway to limit these actions. (C) A tricarboxylic acid (TCA) cycle break point leads to an accumulation of itaconate which can inhibit the Mtb enzyme isocitrate lyase (ICL), while also protecting the host from excessive inflammation by limiting the oxidation of succinate by succinate dehydrogenase (SDH) and inflammatory gene expression. A second TCA cycle break point leads to a build-up of succinate which can (i) lead to the generation of mitochondrial ROS (mtROS) which are directly antimicrobial and also support the production of IL-1β, stabilize HIF-1α to promote glycolysis by inhibiting prolyl hydroxylases (PHDs) and (iii) play a role in the induction of innate immune training. (D) Lipids are key cellular fuel sources exploited by Mtb to promote its growth and inhibit its destruction within the cell. Amino acids are also important in Mtb responses. Arginine can be metabolized into antimicrobial NO by inducible nitric oxide synthase (iNOS) or into ornithine by arginase 1 (Arg1) which is anti-inflammatory. Likewise, tryptophan can be broken down into kynurenine by indoleamine 2,3-dioxygenase (IDO) which is also anti-inflammatory. Glutamine has been shown to play roles in the production of IL-1β, generating NO and inducing innate immune training.
